Pathway: malonyl-CoA biosynthesis
Organism: Escherichia coli O6:H1 (strain CFT073 / ATCC 700928 / UPEC)

Class: Lipid metabolism

Sub-pathway: malonyl-CoA from acetyl-CoA
Step 1 of 1: Acetyl-coenzyme A carboxylase carboxyl transferase subunit alpha, gene accA (c0223), UniProt Q8FL03, EC 2.1.3.15
  N(6)-carboxybiotinyl-L-lysyl-[protein] + acetyl-CoA = N(6)-biotinyl-L-lysyl-[protein] + malonyl-CoA [RHEA:54728]
  Location: Cytoplasm
  Function: Component of the acetyl coenzyme A carboxylase (ACC) complex. First, biotin carboxylase catalyzes the carboxylation of biotin on its carrier protein (BCCP) and then the CO(2) group is transferred by the carboxyltransferase to acetyl-CoA to form malonyl-CoA.
  Evidence for the pathway: by sequence model
Step 1 of 1: Acetyl-coenzyme A carboxylase carboxyl transferase subunit beta, gene accD (c2861), UniProt Q8FFH5, EC 2.1.3.15
  N(6)-carboxybiotinyl-L-lysyl-[protein] + acetyl-CoA = N(6)-biotinyl-L-lysyl-[protein] + malonyl-CoA [RHEA:54728]
  Cofactors: Zn(2+)
  Location: Cytoplasm
  Evidence for the pathway: by sequence model
